MNXR187279: reaction in the MetaNetX namespace

Reaction: (2R,3E)-phycocyanobilin + H(+) + an [L-cysteine desulfurase] = Beta-Allophycocyanins-PCB84
Mass and charge balanced.
Compounds:
- (2R,3E)-phycocyanobilin (MNXM1100591; metacycM:CPD-17222), C33H36N4O6, charge -2, SMILES C/C=C1C(=C/C2=C(C)C(CCC(=O)[O-])=C(/C=C3\N=C(/C=C4\NC(=O)C(CC)=C4C)C(C)=C3CCC(=O)[O-])N2)/NC(=O)[C@@H]/1C
- H(+) (MNXM1; mnx:PROTON), H, charge 1, SMILES [H+]
- an [L-cysteine desulfurase] (MNXM6308; metacycM:L-Cysteine-Desulfurases), C3H5NOS*2, charge 0, SMILES [*]N[C@@H](CS)C([*])=O
- Beta-Allophycocyanins-PCB84 (MNXM1100977; seedM:cpd36131), C36H42N5O7S*2, charge -1, SMILES [*][NH2+][C@@H](CSC(C)C1/C(=C/C2=C(C)C(CCC(=O)[O-])=C(/C=C3\N=C(/C=C4\NC(=O)C(CC)=C4C)C(C)=C3CCC(=O)[O-])N2)NC(=O)[C@@H]1C)C([*])=O

The same reaction in each source database:
- ModelSEED rxn47126: Beta-Allophycocyanins-PCB84 = L-Cysteine-Desulfurases + (2R,3E)-phycocyanobilin
